MNXR189834: purine-nucleoside:phosphate ribosyltransferase

Reaction: 7H-purine (MNXM1102325) + alpha-D-ribose 1-phosphate (MNXM1103205) = nebularine (MNXM733458) + phosphate (MNXM9)
Mass and charge balanced.
EC numbers: 2.4.2.1 (purine-nucleoside phosphorylase)

The same reaction in each source database:
- KEGG R08368 (purine-nucleoside:phosphate ribosyltransferase): N-D-Ribosylpurine + Orthophosphate <=> Purine + alpha-D-Ribose 1-phosphate
- ModelSEED rxn01684 (purine-nucleoside:phosphate ribosyltransferase; Purine nucleoside:orthophosphate ribosyltransferase; R08368; purine-nucleoside phosphorylase (nebularine)): Phosphate + Nebularine = Purine + Ribose 1-phosphate
